Exosomal lncRNA NEAT1 from cancer-associated fibroblasts facilitates endometrial cancer progression via miR-26a/b-5p-mediated STAT3/YKL-40 signaling pathway
PMC8233173

Text mining of the figure suggests these Mus musculus genes: Ecs, Neat1, Stat3
